Regulon: FlpA regulon
Species: Lactococcus lactis subsp. cremoris SK11
Database: RegPrecise 3
Biological process: Heavy metal resistance
Effector: Oxygen
Regulator family: CRP
Regulator locus tag: LACR_1045
Regulog: FlpA - Streptococcaceae
Regulator type: Transcription factor
Regulation mode: activator (repressor)
Size: 4 genes in 2 operons
Method: comparative genomics reconstruction; positions are relative to the first gene's start codon

Regulated operons:
- cadA. Site: TTATTGACAGAAATCAATTT at -75 (score 5.8). Genes: cadA (LACR_1042): Lead, cadmium, zinc and mercury transporting ATPase (EC:3.6.3.-).
- copZ-dps-flpA. Site: TAATTGATACAAATCAATTT at -76 (score 6). Genes: copZ (LACR_1043): Copper chaperone; dps (LACR_1044): Non-specific DNA-binding protein Dps / Iron-binding ferritin-like antioxidant protein / Ferroxidase (EC 1.16.3.1); flpA (LACR_1045): Heavy metal resistance transcriptional regulator FlpA, Crp family.
